Ubiquitin Signaling in Innate Immune Response by Herpesviruses
Modulation of Ubiquitin Signaling in Innate Immune Response by Herpesviruses. Sandrine-M. Soh, et al. Int J Mol Sci. 2022 Jan;23(1):492. PMC8745310, F1

Immune evasion strategies of herpesviruses regarding E3s and DUBs in RLR-mediated signaling cascades. RIG-I recognizes and binds to ssRNA bearing a 5′-triphosphate moiety, as well as short dsRNA, leading to a conformational change that exposes CARDs. RIG-I then binds MAVS through CARD–CARD interaction. After MAVS oligomerization, it then activates IRF3/7- and NF-κB-mediated signaling by recruiting TRAFs, leading to the production of type I IFN and pro-inflammatory cytokines. The words in red color indicate herpesviruses proteins. The gray boxes represent cellular DUBs. Solid lines represent RLR-mediated signaling pathway. The dashed lines indicate effects of cellular E3 ubiquitin ligases (or DUBs) on molecules in RLR-mediated signaling pathway.

Text mining of the figure suggests these Homo sapiens genes: TW, USP15, TRIM25, TRIM40, RNF122, OTUD1, TRIM21, TRIM31, IRF3, TBK1, MAVS, TRIM29, ITCH, TRIM65, RNF125
Text mining of the figure suggests these Mus musculus genes: Usp15, Trim25, Usp4, Trim40, Rnf122, Cyld, Usp3, Otud1, Trim21, Trim31, Tbk1, Irf7, Mavs, Trim29, Itch, Trim65, Rnf125
